Automatic matches of the figure's words to Homo sapiens gene names (unchecked): BPIFA4P, APRT, MFAP1, WDTC1, ATP8A2

Caption: a The classical pentose bisphosphate pathway identified in Thermococcus is predicted to be involved in the nucleoside degradation and/or the conversion of nucleosides to NMPs. The NMP shunt, composed of NMP phosphorylase, R15P isomerase, and Rubisco, degrades NMPs to 3-PGA. b The non-carboxylating pentose bisphosphate pathway proposed in this study is shown. Red arrows indicate reactions specific to the pathway identified in this study and absent in the classical pentose bisphosphate pathway. The locus tags encoding the enzymes whose recombinant proteins were examined in this study are shown. Locus tags with parenthesis are genes predicted to encode enzymes whose activities were detected in the cell-free extract from H. salinarum. Regarding VNG_6270G, both native and recombinant enzymes were investigated. NMP nucleoside-5’-monophosphate, R1P ribose-1-phosphate, R15P ribose-1,5-bisphosphate, RuBP ribulose-1,5-bisphosphate, 3-PGA 3-phosphoglycerate, Ru1P ribulose-1-phosphate, DHAP dihydroxyacetone phosphate.
Paper: A non-carboxylating pentose bisphosphate pathway in halophilic archaea. Takaaki Sato, et al. Commun Biol. 2022;5:1290. PMC9700705, F1
Pathway figure: Schematic drawing of archaeal nucleoside metabolic pathways in Thermococcus and in halophilic archaea including Halobacterium
